ISG20: innate immunity interactions
Curated in InnateDB. Organism: Homo sapiens.

- ISG20 physically interacts with IRF1 (physical interaction; ISG20 as promoter). affinity chromatography technology, epithelial cell, cervical cancer cell line, PMID 15064705
- ISG20 physically interacts with NFKB1 (physical interaction; ISG20 as promoter). affinity chromatography technology, epithelial cell, cervical cancer cell line, PMID 15064705
- ISG20 physically interacts with RELA (physical interaction; ISG20 as promoter). affinity chromatography technology, epithelial cell, cervical cancer cell line, PMID 15064705